PAQR8 (progestin and adipoQ receptor family member 8)
Homo sapiens, CollecTRI2

Regulator class: DNA-binding transcription factor
Content: signed links from curated resources and from text mining of abstracts (ExTRI2); counts in brackets are statements of an increase or a decrease

Activated targets (2):
- ABHD2 (abhydrolase domain containing 2, acylglycerol lipase): ExTRI2 (3 up, 0 down); PMID 37905030
- KISS1 (KiSS-1 metastasis suppressor): ExTRI2; PMID 28384629

Targets with no sign in the literature, given a positive sign by the database's default rules (3):
- EFHC1 (EF-hand domain containing 1): ExTRI2; PMID 11676489
- IGF2R (insulin like growth factor 2 receptor): ExTRI2; PMID 35871353
- VLDLR (very low density lipoprotein receptor): ExTRI2; PMID 29685893
